GIGYF2
Type: protein
Organism: Homo sapiens
Identifier: Q6Y7W6
Protein name: GRB10-interacting GYF protein 2

Targets:
- GIGYF2 up-regulates the activity of GRB10 by binding. PMID 20670374
- GIGYF2 is a component of EIF4E2/GIGYF2 complex (complex). PMID 22751931